STEAP2 (Homo sapiens): relations recorded in Comparative Toxicogenomics Database
This database curates links between chemicals and genes. Its gene-to-gene pairs are inferred by rule, often only because both genes are linked to the same chemical, so the cited papers may not show a direct effect.

STEAP2 has its expression controlled by NOG [PMID 27188386].
STEAP2 is affected by 17beta-estradiol [PMID 22574217]; 17beta-hydroxy-17-methylestra-4,9,11-trien-3-one [PMID 17010196]; 2,3,7,8-tetrachlorodibenzodioxine [PMID 22298810, 34747641]; 2-palmitoylglycerol [PMID 37199045]; N(alpha)-methyl-L-tryptophan [PMID 31054353]; S-(1,2-dichlorovinyl)-L-cysteine [PMID 35811015]; aflatoxin B1 [PMID 20106945, 27153756]; aristolochic acid A [PMID 33212167]; benzo[a]pyrene [PMID 27195522, 27901495, 32234424]; butanal [PMID 26079696]; cisplatin [PMID 27392435]; clorgyline [PMID 19691856]; clothianidin [PMID 31626844]; copper(II) sulfate [PMID 19549813]; cyclosporin A [PMID 20106945, 25562108]; dioxygen [PMID 26516004]; dorsomorphin [PMID 27188386]; doxorubicin [PMID 29803840]; endosulfan [PMID 26615145]; entinostat [PMID 26272509, 27188386]; fulvestrant [PMID 31601247]; hydralazine [PMID 17183730]; lipopolysaccharide [PMID 35811015]; nickel atom [PMID 25583101]; nickel sulfate [PMID 22714537].
STEAP2 is affected by quercetin [PMID 21632981]; silicon dioxide [PMID 25895662]; sodium arsenite [PMID 25879800]; sunitinib [PMID 31533062]; temozolomide [PMID 31758290]; trichostatin A [PMID 24935251]; triclosan [PMID 30510588]; valproic acid [PMID 17183730, 25716160, 26272509, 27188386, 28001369, 29154799]; vorinostat [PMID 27188386].